guanine(out) = guanine(in)
Rhea reaction RHEA:71531

Left side:
- guanine (outside): CHEBI:16235; formula C5H5N5O, charge 0; SMILES Nc1nc2[nH]cnc2c(=O)[nH]1
Right side:
- guanine (inside): CHEBI:16235; formula C5H5N5O, charge 0; SMILES Nc1nc2[nH]cnc2c(=O)[nH]1
Reaction SMILES (left to right): NC1=NC2=C(N=CN2)C(=O)N1>>NC1=NC2=C(N=CN2)C(=O)N1
Status: approved, transport across a membrane, chemically balanced.
Cross-references: Reactome R-HSA-109527.3; Reactome R-HSA-109529.3

Enzymes curated in Swiss-Prot (17 proteins, 8 organisms):
- Homo sapiens (Human): SLC29A2, Equilibrative nucleoside transporter 2 (Q14542; physiological direction left-to-right and right-to-left; experimental; PMID:21795683); SLC43A3, Equilibrative nucleobase transporter 1 (Q8NBI5; physiological direction left-to-right; experimental; PMID:26455426); SLC29A1, Equilibrative nucleoside transporter 1 (Q99808; experimental; PMID:21795683); SLC29A3, Equilibrative nucleoside transporter 3 (Q9BZD2; experimental; PMID:19164483)
- Plasmodium falciparum (isolate 3D7): NT1, Nucleoside transporter 1 (Q8IDM6; experimental; PMID:10861212, PMID:18639591)
- Trypanosoma brucei brucei (strain 927/4 GUTat10.1): Tb11.02.1100, Nucleobase transporter 8.1 (Q386F1; experimental; PMID:12946846)
- Bos taurus (Bovine): SLC29A3, Equilibrative nucleoside transporter 3 (A1A4N1; by similarity); SLC43A3, Equilibrative nucleobase transporter 1 (Q1JPD8; physiological direction left-to-right; by similarity)
- Mus musculus (Mouse): Slc43a3, Equilibrative nucleobase transporter 1 (A2AVZ9; physiological direction left-to-right; by similarity); Slc29a2, Equilibrative nucleoside transporter 2 (Q61672; physiological direction left-to-right and right-to-left; by similarity); Slc29a3, Equilibrative nucleoside transporter 3 (Q99P65; by similarity); Slc29a1, Equilibrative nucleoside transporter 1 (Q9JIM1; by similarity)
- Plasmodium berghei (strain Anka): NT1, Nucleoside transporter 1 (A0A509AYF4; by similarity)
- Plasmodium vivax (strain Salvador I): NT1, Nucleoside transporter 1 (A5K8B0; by similarity)
- Rattus norvegicus (Rat): Slc29a1, Equilibrative nucleoside transporter 1 (O54698; by similarity); Slc29a2, Equilibrative nucleoside transporter 2 (O54699; physiological direction left-to-right and right-to-left; by similarity); Slc29a3, Equilibrative nucleoside transporter 3 (Q80WK7; by similarity)

Literature: PMID:26455426, PMID:10861212, PMID:12006583, PMID:18639591, PMID:21795683
